MNXR178356: RXN-9810.c

Reaction: 2-trans-indole-3-butyryl-CoA (MNXM481623) + H2O (WATER) = 3-hydroxy-indole-3-butyryl-CoA (MNXM484255)
Not balanced or not checked.
Compounds:
- 2-trans-indole-3-butyryl-CoA (MNXM481623; seedM:cpd28731)
- H2O (WATER; mnx:WATER), H2O, charge 0, SMILES [H]O[H]
- 3-hydroxy-indole-3-butyryl-CoA (MNXM484255; seedM:cpd28732)
EC numbers: 4.2.-.-

The same reaction in each source database:
- ModelSEED rxn28498 (RXN-9810.c): H2O + 2-trans-indole-3-butyryl-CoA = 3-hydroxy-indole-3-butyryl-CoA
